A KEGG module

## Required orthologs, block by block
Step 1: MarR family transcriptional regulator, repressor of the mexAB-oprM multidrug resistance operon (mexR, K18131)
Step 2: complex of membrane fusion protein, multidrug efflux system (acrA, mexA, K03585) + multidrug efflux pump (acrB, mexB, K18138) + outer membrane protein, multidrug efflux system (oprM, emhC, K18139) Genes: E. coli acrA, acrB.

## Logical definition
K18131 K03585+K18138+K18139

## Organisms with the complete set
30 genomes: Bacteria 30
Including Gallaecimonas kandeliae, Pseudomonas aeruginosa PAO1, Pseudomonas aeruginosa PAO1-VE13, Pseudomonas aeruginosa PAO1-VE2, Pseudomonas aeruginosa UCBPP-PA14, Pseudomonas aeruginosa LESB58

Name of this module: Multidrug resistance, efflux pump MexAB-OprM
KEGG module M00718
Class: Signature modules > Gene set > Drug resistance

## References
Evans K et al. MexR repressor of the mexAB-oprM multidrug efflux operon of Pseudomonas aeruginosa: identification of MexR binding sites in the mexA-mexR intergenic region. J Bacteriol 183:807-12 (2001) doi:10.1128/JB.183.3.807-812.2001
Boutoille D et al. Detection of an IS21 insertion sequence in the mexR gene of Pseudomonas aeruginosa increasing beta-lactam resistance. FEMS Microbiol Lett 230:143-6 (2004) doi:10.1016/S0378-1097(03)00882-6
